E3 ubiquitin ligase: MDM4 (MDM4 regulator of p53)
Species: Homo sapiens
Database: UbiBrowser, known E3 ligase substrates
Description: E3 family: RING

Substrates (3):
- CDKN1A (cyclin dependent kinase inhibitor 1A): Although the MDMX effect was independent of MDM2, they synergistically promoted p21 degradation when coexpressed in cells; PMID 18086887
- TP53 (tumor protein p53): PMID 12393902
- MDM2 (MDM2 proto-oncogene): We also find that this transcriptionally inactive E2F-1 mutant is capable of degrading the MDMX-related protein MDM2 and the MDMX isoform MDMX-S; PMID 11568180
